PLPP3: pathway-derived functional interactions
Reactome functional interaction network. Organism: Homo sapiens.

PLPP3 is acted on by [expression control] CTCF, EP300, ZNF263.